Pathway figure: Proposed Pathway for MAP (7) Biosynthesis in Serratia Species
Paper: Structure, Chemical Synthesis, and Biosynthesis of Prodiginine Natural Products. Dennis X. Hu, et al. Chem Rev. ;116(14):7818-7853. PMC5555159, S27
